Organism: Homo sapiens
Source: UniProt tissue, tissue

Members (3):
- POU6F2, RP2, RPGRIP1

Category: Amacrine cells